# LY6E
Organism: Homo sapiens
Identifier: Q16553
Protein name: Lymphocyte antigen 6E

Regulation collected from pathway and interaction resources:
1. HMGA1 (High mobility group protein HMG-I/HMG-Y) induces transcription of LY6E [ExTRI, NTNU.Curated; PMID 10395674, 9746780]
2. EGR1 (Early growth response protein 1) regulates transcription of LY6E [PAZAR, ReMap, DoRothEA confidence B; PMID 20690147]
3. ESR1 (Estrogen receptor) regulates transcription of LY6E [HTRIdb, JASPAR, PAZAR, DoRothEA confidence C; PMID 18414489]
4. HMGA2 (High mobility group protein HMGI-C) induces transcription of LY6E [ExTRI, NTNU.Curated; PMID 10395674]
5. POU2F1 (POU domain, class 2, transcription factor 1) induces transcription of LY6E [ExTRI, NTNU.Curated; PMID 10395674]
6. POU2F2 (POU domain, class 2, transcription factor 2) induces transcription of LY6E [ExTRI, NTNU.Curated; PMID 10395674]

Intercellular roles and location: cell surface, ecm, plasma membrane, receptor regulator, transmembrane